A KEGG ortholog group

This ortholog is small acid-soluble spore protein G (minor).
KEGG ortholog K06424
Symbol: sspG

## Genes in model organisms
  Bacillus subtilis subsp. subtilis 168: sspG
